RHEA:47568: a ganglioside GD2 (d18:1(4E)) + UDP-alpha-D-galactose = a ganglioside GD1b (d18:1(4E)) + UDP + H(+)

Left side:
- a ganglioside GD2 (d18:1(4E)) [β-GalNAc-(1→4)-[α-Neu5Ac-(2→8)-α-Neu5Ac-(2→3)]-β-Gal-(1→4)-β-Glc-(1↔1')-Cer(2−)]: CHEBI:78542; formula C61H101N4O34R, charge -2; SMILES *C(=O)N[C@@H](CO[C@@H]1O[C@H](CO)[C@@H](O[C@@H]2O[C@H](CO)[C@H](O[C@@H]3O[C@H](CO)[C@H](O)[C@H](O)[C@H]3NC(C)=O)[C@H](O[C@]3(C(=O)[O-])C[C@H](O)[C@@H](NC(C)=O)[C@H]([C@H](O)[C@@H](CO)O[C@]4(C(=O)[O-])C[C@H](O)[C@@H](NC(C)=O)[C@H]([C@H](O)[C@H](O)CO)O4)O3)[C@H]2O)[C@H](O)[C@H]1O)[C@H](O)/C=C/CCCCCCCCCCCCC
- UDP-alpha-D-galactose [UDP-α-D-galactose(2−)]: CHEBI:66914; formula C15H22N2O17P2, charge -2; SMILES O=c1ccn([C@@H]2O[C@H](COP(=O)([O-])OP(=O)([O-])O[C@H]3O[C@H](CO)[C@H](O)[C@H](O)[C@H]3O)[C@@H](O)[C@H]2O)c(=O)[nH]1
Right side:
- a ganglioside GD1b (d18:1(4E)) [β-Gal-(1→3)-β-GalNAc-(1→4)-[α-Neu5Ac-(2→8)-α-Neu5Ac-(2→3)]-β-Gal-(1→4)-β-Glc-(1↔1')-Cer(2−)]: CHEBI:87785; formula C67H111N4O39R, charge -2; SMILES *C(=O)N[C@@H](CO[C@@H]1O[C@H](CO)[C@@H](O[C@@H]2O[C@H](CO)[C@H](O[C@@H]3O[C@H](CO)[C@H](O)[C@H](O[C@@H]4O[C@H](CO)[C@H](O)[C@H](O)[C@H]4O)[C@H]3NC(C)=O)[C@H](O[C@]3(C(=O)[O-])C[C@H](O)[C@@H](NC(C)=O)[C@H]([C@H](O)[C@@H](CO)O[C@]4(C(=O)[O-])C[C@H](O)[C@@H](NC(C)=O)[C@H]([C@H](O)[C@H](O)CO)O4)O3)[C@H]2O)[C@H](O)[C@H]1O)[C@H](O)/C=C/CCCCCCCCCCCCC
- UDP [UDP(3−)]: CHEBI:58223; formula C9H11N2O12P2, charge -3; SMILES O=c1ccn([C@@H]2O[C@H](COP(=O)([O-])OP(=O)([O-])[O-])[C@@H](O)[C@H]2O)c(=O)[nH]1
- H(+) [hydron]: CHEBI:15378; formula H, charge 1; SMILES [H+]
Reaction SMILES (left to right): *C(=O)N[C@@H](CO[C@@H]1O[C@H](CO)[C@@H](O[C@@H]2O[C@H](CO)[C@H](O[C@@H]3O[C@H](CO)[C@H](O)[C@H](O)[C@H]3NC(C)=O)[C@H](O[C@]3(C(=O)[O-])C[C@H](O)[C@@H](NC(C)=O)[C@]([H])([C@H](O)[C@@H](CO)O[C@]4(C(=O)[O-])C[C@H](O)[C@@H](NC(C)=O)[C@]([H])([C@H](O)[C@H](O)CO)O4)O3)[C@H]2O)[C@H](O)[C@H]1O)[C@H](O)/C=C/CCCCCCCCCCCCC.O=C1C=CN([C@@H]2O[C@H](COP(=O)([O-])OP(=O)([O-])O[C@H]3O[C@H](CO)[C@H](O)[C@H](O)[C@H]3O)[C@@H](O)[C@H]2O)C(=O)N1>>*C(=O)N[C@@H](CO[C@@H]1O[C@H](CO)[C@@H](O[C@@H]2O[C@H](CO)[C@H](O[C@@H]3O[C@H](CO)[C@H](O)[C@H](O[C@@H]4O[C@H](CO)[C@H](O)[C@H](O)[C@H]4O)[C@H]3NC(C)=O)[C@H](O[C@]3(C(=O)[O-])C[C@H](O)[C@@H](NC(C)=O)[C@]([H])([C@H](O)[C@@H](CO)O[C@]4(C(=O)[O-])C[C@H](O)[C@@H](NC(C)=O)[C@]([H])([C@H](O)[C@H](O)CO)O4)O3)[C@H]2O)[C@H](O)[C@H]1O)[C@H](O)/C=C/CCCCCCCCCCCCC.O=C1C=CN([C@@H]2O[C@H](COP(=O)([O-])OP(=O)([O-])[O-])[C@@H](O)[C@H]2O)C(=O)N1.[H+]
Status: approved, chemically balanced.
Cross-references: MetaCyc RXN-18278
Specific form of: a ganglioside GD2 + UDP-alpha-D-galactose = a ganglioside GD1b + UDP + H(+) (RHEA:48252)

Enzymes curated in Swiss-Prot (4 proteins, 4 organisms):
- Rattus norvegicus (Rat): B3galt4, Beta-1,3-galactosyltransferase 4 (O88178; physiological direction left-to-right; experimental; PMID:9312075)
- Canis lupus familiaris (Dog) (Canis familiaris): B3GALT4, Beta-1,3-galactosyltransferase 4 (Q5TJE8; physiological direction left-to-right; by similarity)
- Homo sapiens (Human): B3GALT4, Beta-1,3-galactosyltransferase 4 (O96024; physiological direction left-to-right; by similarity)
- Mus musculus (Mouse): B3galt4, Beta-1,3-galactosyltransferase 4 (Q9Z0F0; physiological direction left-to-right; by similarity)

Literature: PMID:9312075
